Organism: Homo sapiens
Assembly: Heterotrimer

Components:
SCN4B (Sodium channel regulatory subunit beta-4, UniProt Q8IWT1), 1 copy
SCN2A (Sodium channel protein type 2 subunit alpha, UniProt Q99250), 1 copy
SCN3B (Sodium channel regulatory subunit beta-3, UniProt Q9NY72), 1 copy

Disease: An autosomal dominant neurologic disorder characterized by episodic ataxia manifesting in the first years of life, early-onset seizures, difficulty walking, dizziness, slurred speech, headache, vomiting, and pain. The duration of ataxic episodes is heterogeneous. Most patients show episodes lasting minutes to maximum several hours, but periods lasting days up to weeks have been reported. Some patients have mildly delayed development with speech delay and/or autistic features or mildly impaired intellectual development [MONDO:0030064].; A complex neurodevelopmental disorder characterized by a range of developmental delays and epileptic encephalopathy phenotypes. Seizure onset is variable and intellectual disability is variable in presence and severity [MONDO:0100062].
Reactome: R-HSA-443632
Evidence: biological system reconstruction evidence based on paralogy evidence used in manual assertion (ECO:0005546)
References: PMID 22473783, PMID 22992729

Complex: Nav1.2 voltage-gated sodium channel complex, SCN3B-SCN4B variant
Complex Portal accession: CPX-8646

Voltage-gated sodium (Nav) channel required for the initiation and transmission of electrical impulses and carries Na+ inward across an excitable membrane. SNCA2 channels are found primarily in the central nervous system.

Properties: The heterotrimeric channel consists of a single pore-forming alpha subunit, a non-covalently linked beta1 or beta3 subunit, and a covalently disulfide-linked beta2 or beta4 subunit. The alpha-subunit has 24 transmembrane segments organized into four domains, each of which contains 6 segments (S1-S6). The first four segments (S1-S4) of each domain form the voltage-sensor domain, and S5, S6 and the pore-loop between them form the central pore through which Na+ ions travel down their electrochemical gradient..The intracellular ends of the four pore-lining S6 helices form an activation gate at the intracellular surface of the membrane whilst the loop connecting domains III and IV forms an inactivation gate.

Gene Ontology: voltage-gated sodium channel complex (GO:0001518); membrane depolarization during action potential (GO:0086010); voltage-gated sodium channel activity (GO:0005248)